Organisms with evidence: Synechococcus elongatus PCC 7942 = FACHB-805, Escherichia coli K-12, Acinetobacter baumannii, Pseudomonas syringae pv. syringae
Source: MetaCyc
The source copy stores no step order; order and directions below are inferred from shared metabolites.

Reactions in order:
1. a long-chain fatty acid + a soluble [acyl-carrier protein] + ATP => a long-chain fatty acyl-[acyl-carrier protein] + AMP + diphosphate (EC 6.2.1.20)
   enzyme: long-chain fatty acyl-[acyl-carrier protein] ligase [Synechococcus elongatus], encoded by Synpcc7942_0918 (Q31PS1)
   follows step 4
2. a long-chain fatty acyl-[acyl-carrier protein] + an oxidized electron-transfer flavoprotein + H+ => a (2Z)-unsaturated long-chain fatty acyl-[acp] + a reduced electron-transfer flavoprotein (EC 1.3.8.-)
   enzyme: long-chain fatty acyl-[acyl-carrier protein] dehydrogenase, gene not recorded
3. L-lysine + oxygen + NADPH => N6-hydroxy-L-lysine + NADP+ + H2O (EC 1.14.13.59)
   enzyme: L-lysine 6-monooxygenase [Escherichia coli], encoded by iucD (P11295); cofactors: FAD
4. a (2Z)-unsaturated long-chain fatty acyl-[acp] + N6-hydroxy-L-lysine => N6-[(2Z)-unsaturated long-chain fatty acyl]-N6-hydroxy-L-lysine + a soluble [acyl-carrier protein]
   enzyme: Lysine N-acyltransferase, gene not recorded
   follows step 2
5. N6-[(2Z)-unsaturated long-chain fatty acyl]-N6-hydroxy-L-lysine + a holo-[MbtE peptidyl-carrier protein] + ATP => N6-[(2Z)-unsaturated long-chain fatty acyl]-N6-hydroxy-L-lysyl-[MbtE peptidyl-carrier protein] + AMP + diphosphate (EC 6.2.1.-)
   enzyme: N-[(2E)-unsaturated long-chain fatty acyl]-N-hydroxy-L-lysine:[acp] ligase, gene not recorded
   follows step 10
6. L-threonine + a holo-[L-threonyl-carrier protein] + ATP => an L-threonyl-[L-threonyl-carrier protein] + AMP + diphosphate (EC 6.2.1.70)
   enzyme: L-threonine--[L-threonyl peptidyl-carrier protein] ligase [Acinetobacter baumannii], encoded by basA (A0A0D5YF58)
   enzyme: L-threonine--[L-threonyl peptide-carrier protein] ligase [Pseudomonas syringae], encoded by syrB1 (Q52400); cofactors: Mg2+
   follows step 10
7. N6-hydroxy-L-lysine + a holo-[MbtF peptidyl-carrier domain] + ATP => N6-hydroxy-L-lysyl-[MbtF peptidyl-carrier domain] + AMP + diphosphate (EC 6.2.1.-)
   enzyme: N6-hydroxy-L-lysine:[peptidyl carrier-protein] ligase, gene not recorded
   follows step 10, 3
8. salicylate + a non-ribosomal peptide synthase + ATP => a salicyl-[non-ribosomal peptide synthase] + AMP + diphosphate (EC 6.2.1.61)
   enzyme: salicylate-[aryl-carrier protein] ligase, gene not recorded
   follows step 10
9. an [MbtD non-ribosomal peptide synthase] + malonyl-CoA => coenzyme A + a malonyl-[MbtD non-ribosomal peptide synthase] (EC 2.3.1.39)
   enzyme: [acyl-carrier-protein] S-malonyltransferase, gene not recorded
   follows step 10
10. a salicyl-[non-ribosomal peptide synthase] + an L-threonyl-[L-threonyl-carrier protein] + N6-[(2Z)-unsaturated long-chain fatty acyl]-N6-hydroxy-L-lysyl-[MbtE peptidyl-carrier protein] + a malonyl-[MbtD non-ribosomal peptide synthase] + N6-hydroxy-L-lysyl-[MbtF peptidyl-carrier domain] + 2 NADPH => a pre-mycobactin + a non-ribosomal peptide synthase + a holo-[L-threonyl-carrier protein] + a holo-[MbtE peptidyl-carrier protein] + a holo-[MbtF peptidyl-carrier domain] + an [MbtD non-ribosomal peptide synthase] + 2 H2O + 2 NADP+ (EC 2.3.1.-)
   enzyme: mycobactin synthase, gene not recorded
   follows step 6, 5, 7, 8
11. a pre-mycobactin => a mycobactin
   no enzyme is linked to this step in the database

Genes (4): Synpcc7942_0918, iucD, basA, syrB1

This is the pathway mycobactin biosynthesis

Identifier: PWY185E-1
Pathway class: Siderophore and Metallophore Biosynthesis
Expected taxonomic range: Corynebacterineae
